cycloeucalenol cycloisomerase
EC 5.5.1.9
Class: Isomerases > Intramolecular lyases > Intramolecular lyases (only sub-subclass identified to date)
Systematic name: cycloeucalenol lyase (cyclopropane-ring opening)
Also called: cycloeucalenol---obtusifoliol isomerase; cycloeucalenol lyase (cyclopropane-decyclizing)

Reaction:
cycloeucalenol = obtusifoliol

Reactions in KEGG:
Cycloeucalenol <=> Obtusifoliol (R03775)

Substrates:
cycloeucalenol

Products:
obtusifoliol

Pathways:
Steroid biosynthesis (map00100)
Metabolic pathways (map01100)
Biosynthesis of secondary metabolites (map01110)

Comment:
Opens the cyclopropane ring of a number of related 4alpha-methyl-9beta-19-cyclosterols, but not those with a 4beta-methyl group, with formation of an 8(9) double bond. Involved in the synthesis of plant sterols.

Orthologs:
cycloeucalenol cycloisomerase (CPI1, K08246): Arabidopsis CPI1

History:
EC 5.5.1.9 created 1986

References:
Heintz R and Benveniste P. Plant sterol metabolism. Enzymatic cleavage of the 9beta, 19beta-cyclopropane ring of cyclopropyl sterols in bramble tissue cultures. J Biol Chem 249:4267-74 (1974) PMID:4369016
Rahier A et al. 7-oxo-24xi(28)-dihydrocycloeucalenol, a potent inhibitor of plant sterol biosynthesis. Phytochemistry 21:1969-1974 (1982)
